A drug

## Properties
* Component: Ampicillin sodium, Cloxacillin sodium hydrate

## Efficacy
* Antibacterial, Cell wall biosynthesis inhibitor

Name of this drug: Ampicillin sodium and cloxacillin sodium hydrate
KEGG drug D08773
Also called: Viccillin S (TN)

## Classification
* Anatomical Therapeutic Chemical (ATC) classification > J ANTIINFECTIVES FOR SYSTEMIC USE > J01 ANTIBACTERIALS FOR SYSTEMIC USE > J01C BETA-LACTAM ANTIBACTERIALS, PENICILLINS > J01CA Penicillins with extended spectrum > J01CA51 Ampicillin, combinations
* Anatomical Therapeutic Chemical (ATC) classification > J ANTIINFECTIVES FOR SYSTEMIC USE > J01 ANTIBACTERIALS FOR SYSTEMIC USE > J01C BETA-LACTAM ANTIBACTERIALS, PENICILLINS > J01CR Combinations of penicillins, incl. beta-lactamase inhibitors > J01CR50 Combinations of penicillins
* Anatomical Therapeutic Chemical (ATC) classification > J ANTIINFECTIVES FOR SYSTEMIC USE > J01 ANTIBACTERIALS FOR SYSTEMIC USE > J01R COMBINATIONS OF ANTIBACTERIALS > J01RA Combinations of antibacterials > J01RA01 Penicillins, combinations with other antibacterials
* Therapeutic category of drugs in Japan > 6  Agents against pathologic organisms and parasites > 61  Antibiotics > 619  Miscellaneous > 6191  Penicillins combinations

## Comment
* Therapeutic category: 6191
* ATC code: J01CA51 J01CR50 J01RA01
* Product: D08773<JP>

## Cross-references
* PubChem: 96025456
